SECISBP2 (SECIS binding protein 2)
Signalling relations curated in SPIKE. Organism: Homo sapiens.

- Interacts with: ATXN7L3 (Y2H) [PMID 16713569, 17145710]; SMAD9 (IP) [PMID 15231748, 16713569]